Automatic matches of the figure's words to Homo sapiens gene names (unchecked): CD4, IL16, RORA, RORC, STAT3, CXCL1, CXCL8, CCL2

Caption: Naïve CD4 T cells differentiate into IL-17 producing T cells under the cytokine environment including TGF-β, IL-6, IL-1β and IL-23. Th17 differentiation is controlled by transcription factors including RORA, RORC and STAT3. Type 3 innate lymphoid cell (ILC3) and γδ-T cell can also produce IL-17 in respond to IL-1β and IL-23 stimulation. IL-17A acts on structural cells such as epithelial cells, fibroblasts and keratinocytes in various tissue including skin, gut as well as lung. Structural cells that express IL-17 receptor produce inflammatory cytokines such as G-CSF and IL-6 as well as chemokines to attract neutrophils and macrophage to the inflamed tissues. These inflammatory cells can both clear the infection and initiate pathogenic inflammation.
Paper: Interluekin-17A (IL17A). Kong Chen, et al. Gene. ;614:8-14. PMC5394985, Figure 1
Pathway figure: Interluekin-17A (IL17A)
